Drug: Flavoxate hydrochloride (JP18/USP)
KEGG drug D00718
Also called: Urispas (TN)

Properties
  Formula: C24H25NO4. HCl
  Exact mass: 427.1550
  Mol weight: 427.92

Efficacy
  Antipollakisuria, Phosphodiesterase inhibitor

Pathways of the targets
  cAMP signaling pathway (hsa04024)

Classification
  Anatomical Therapeutic Chemical (ATC) classification > G GENITO URINARY SYSTEM AND SEX HORMONES > G04 UROLOGICALS > G04B UROLOGICALS > G04BD Drugs for urinary frequency and incontinence > G04BD02 Flavoxate
  USP drug classification > Genitourinary Agents > Antispasmodics, Urinary > Cholinergic Muscarinic Antagonists > Flavoxate
  Therapeutic category of drugs in Japan > 2  Agents affecting individual organs > 25  Urogenital and anal organ agents > 259  Miscellaneous > 2590  Miscellaneous
  Classification of Japanese OTC drugs > Agents for  urogenital organs and anus > 31 Other drugs for  urogenital organs and anus
  Classification of Japanese OTC drugs > Drugs for women > 51 Other drugs for women
  Risk category of Japanese OTC drugs > Designated second-class OTC drugs > Inorganic and organic chemicals > Flavoxate
  Risk category of Japanese OTC drugs > Second-class OTC drugs > Inorganic and organic chemicals > Flavoxate
  Target-based classification of drugs > Enzymes > Hydrolases (EC3) > Phosphodiesterases > PDE
  Drugs listed in the Japanese Pharmacopoeia > Chemicals
  Rx-to-OTC switch list in Japan [br08314.html]

Comment
  Therapeutic category: 2590
  ATC code: G04BD02
  Chemical structure group: DG00477
  Product (DG00477): D00718<JP/US>

Cross-references
  CAS: 3717-88-2
  PubChem: 7847783
  ChEBI: 5089
  LigandBox: D00718
  NIKKAJI: J220.205K
